Pathway figure: Drugs targeting Wnt/beta-catenin signaling in Desmoid-Type Fibromatosis
Paper: Activated Signaling Pathways and Targeted Therapies in Desmoid-Type Fibromatosis: A Literature Review. Milea J. M. Timbergen, et al. Front Oncol. 2019;9:397. PMC6534064, F1
Candidate Homo sapiens genes, from OCR of the figure and alias matching: APC, CTNNB1, ADAM12, SOX11, LRP6, LRP5

Caption: A schematic presentation of the Wnt/β-catenin signaling pathway and the drugs that target this pathway in DTF. The graph shows that ipafricept (OMP-54F28), inhibits Wnt signaling by acting as a decoy receptor inhibiting Wnt signaling through the Frizzled 9 receptor. NSAIDs, like meloxicam, the angiogenesis inhibitor endostatin and MMP inhibitors act on target genes of the Wnt signaling pathway. The drug Nefopam, a non-opioid analgesic drug of the benzoxazocine class suppresses the effect of high levels of β-catenin.
